# hsa-miR-5187-5p

Organism: Homo sapiens
Source: miRTarBase
Content: experimentally tested microRNA to target interactions; genes are those of the organism named

Weak evidence from HITS-CLIP, PMID 19536157 (1):
IL20RB

Weak evidence from HITS-CLIP, PMID 23313552 (6):
- ABHD14A-ACY1 (ABHD14A-ACY1 readthrough)
- LINC00598 (long independently transcribed non-coding RNA 598)
- ACY1 (aminoacylase 1)
- ZNF7 (zinc finger protein 7)
- SUGP1 (SURP and G-patch domain containing 1)
- DNAL1 (dynein axonemal light chain 1)

Weak evidence from HITS-CLIP, PMID 23824327 (3):
ASNSD1, DARS1, UBE2F

Weak evidence from HITS-CLIP, PMID 27418678 (2):
LDB1 SLC44A4

Weak evidence from PAR-CLIP, PMID 20371350 (7):
- MTRNR2L1 (MT-RNR2 like 1 (pseudogene))
- PRDM6 (PR/SET domain 6)
- POLDIP2 (DNA polymerase delta interacting protein 2)
- GATAD2A (GATA zinc finger domain containing 2A)
- NUCLEOLIN (nucleolin multifunctional protein)
- BACH1 (BTB domain and CNC homolog 1)
- L2HGDH (L-2-hydroxyglutarate dehydrogenase)

Weak evidence from PAR-CLIP, PMID 21572407 (3):
PHF8, TMEM245, ZKSCAN8

Weak evidence from PAR-CLIP, PMID 22100165 (1):
- CHD7 (chromodomain helicase DNA binding protein 7)

Weak evidence from PAR-CLIP, PMID 23446348 (5):
GLRX GLUL IRF2 SLC2A3 SP110

Weak evidence from PAR-CLIP, PMID 23592263 (20):
- EPHA2 (EPH receptor A2)
- SAMD4B (sterile alpha motif domain containing 4B)
- GPX7 (glutathione peroxidase 7)
- PCCB (propionyl-CoA carboxylase subunit beta)
- NCR3LG1 (natural killer cell cytotoxicity receptor 3 ligand 1)
- DCAF8 (DDB1 and CUL4 associated factor 8)
- BRPF1 (bromodomain and PHD finger containing 1)
- SLC7A5 (solute carrier family 7 member 5)
- IFNLR1 (interferon lambda receptor 1)
- CALM3 (calmodulin 3)
- SPRY4 (sprouty RTK signaling antagonist 4)
- KIAA1191 (KIAA1191)
- C19orf53 (chromosome 19 open reading frame 53)
- MAPK13 (mitogen-activated protein kinase 13)
- CRTAP (cartilage associated protein)
- ZNF460 (zinc finger protein 460)
- UBA1 (ubiquitin like modifier activating enzyme 1)
- CDC25B (cell division cycle 25B)
- HIC2 (HIC ZBTB transcriptional repressor 2)
- PIN1 (peptidylprolyl cis/trans isomerase, NIMA-interacting 1)

Weak evidence from PAR-CLIP, PMID 24398324 (1):
- ORC4 (origin recognition complex subunit 4)

Weak evidence from PAR-CLIP, PMID 26701625 (15):
- AGO2 (argonaute RISC catalytic component 2)
- EIF5A (eukaryotic translation initiation factor 5A)
- EMC10 (ER membrane protein complex subunit 10)
- ILF3 (interleukin enhancer binding factor 3)
- ING4 (inhibitor of growth family member 4)
- MOB3A (MOB kinase activator 3A)
- NIPA2 (NIPA magnesium transporter 2)
- PRRC2B (proline rich coiled-coil 2B)
- SARS1 (seryl-tRNA synthetase 1)
- SEC24C (SEC24 homolog C, COPII component)
- SPATA2 (spermatogenesis associated 2)
- SRD5A3 (steroid 5 alpha-reductase 3)
- UBL5 (ubiquitin like 5)
- YWHAZ (tyrosine 3-monooxygenase/tryptophan 5-monooxygenase activation protein zeta)
- ZFP91 (ZFP91 zinc finger protein, atypical E3 ubiquitin ligase)

Weak evidence from PAR-CLIP, PMID 27292025 (2):
- SPON2 (spondin 2)
- STX1B (syntaxin 1B)
